Schematic diagram depicting the proposed signaling pathway for cross talk between TRPA1 and TRPV1 ion channels (depicted by black arrows)
Propofol restores TRPV1 sensitivity via a TRPA1-, nitric oxide synthase-dependent activation of PKCε. Pritam Sinharoy, et al. Pharmacol Res Perspect. 2015 Aug;3(4):e00153. PMC4492729, F8

Schematic diagram depicting the proposed signaling pathway for cross talk between TRPA1 and TRPV1 ion channels (depicted by black arrows). Capsaicin (TRPV1 agonist); propofol and allyl isothiocyanate (AITC; TRPA1 agonists); HC-030031 (TRPA1 antagonist; l-NAME (neuronal nitric oxide synthase (nNOS) antagonist); NO (nitric oxide); SNAP (NO donor); protein kinase C epsilon (PKCε); ΨεRACK (PKCε activator peptide); εV1–2 (PKCε inhibitor peptide).

Automatic matches of the figure's words to Homo sapiens gene names (unchecked): SNAP25, NOS1, TRPA1, TRPV1
